Organism: Streptomyces thioluteus

Member: Luteothin monooxygenase, gene aurH, UniProt Q70KH6, EC 1.14.15.37
  luteothin + 4 reduced [2Fe-2S]-[ferredoxin] + 2 O2 + 4 H(+) => aureothin + 4 oxidized [2Fe-2S]-[ferredoxin] + 3 H2O [RHEA:58824] PMID:18855960, PMID:21280577, PMID:15612710
  Cofactors: heme b
  Evidence for the pathway: curator inference (PMID:14700630, PMID:15612710, PMID:18855960)
Member: Demethylluteothin O-methyltransferase, gene aurI, UniProt Q70KH3, EC 2.1.1.353
  demethylluteothin + S-adenosyl-L-methionine => luteothin + S-adenosyl-L-homocysteine [RHEA:59064] PMID:16292785
  Evidence for the pathway: curator inference (PMID:14700630, PMID:16292785)

Pathway: Polyketide biosynthesis in Streptomyces thioluteus.
